Organism: Streptococcus pneumoniae (strain CGSP14)

Member: Phosphate acyltransferase, gene plsX (SPCG_0039), UniProt B2IR27, EC 2.3.1.274
  a fatty acyl-[ACP] + phosphate = an acyl phosphate + holo-[ACP] [RHEA:42292]
  Location: Cytoplasm
  Evidence for the pathway: by sequence model
Member: Glycerol-3-phosphate acyltransferase, gene plsY (SPCG_0795), UniProt B2INX0, EC 2.3.1.275
  an acyl phosphate + sn-glycerol 3-phosphate = a 1-acyl-sn-glycero-3-phosphate + phosphate [RHEA:34075]
  Location: Cell membrane; Multi-pass membrane protein
  Function: Catalyzes the transfer of an acyl group from acyl-phosphate (acyl-PO(4)) to glycerol-3-phosphate (G3P) to form lysophosphatidic acid (LPA). This enzyme utilizes acyl-phosphate as fatty acyl donor, but not acyl-CoA or acyl-ACP.
  Evidence for the pathway: by sequence model

Pathway: phospholipid metabolism (lipid metabolism) in Streptococcus pneumoniae (strain CGSP14).
